Nsp9_protein_stable (SBML model, repository COVID-19-Causal-Reasoning/CovidPathways)

Organism: Homo sapiens


Species
- Nuclear Pore comp_complex: symbol csa21; levels 0-1
- mibcomp_complex: symbol csa28; levels 0-1
- COPS_complex: symbol csa41; levels 0-1
- mat2bcomp_complex: symbol csa15; levels 0-1
- Nuclear Pore_complex: symbol csa10; levels 0-1; UniProt P35658 NUP214; UniProt Q99567 NUP88
- nek9comp_complex: symbol csa18; levels 0-1
- gtf2f2comp_complex: symbol csa16; levels 0-1
- spartcomp_complex: symbol csa24; levels 0-1
- EDN1-homo_complex_cytoplasm: symbol csa45; levels 0-1
- dcafznf_complex: symbol csa29; levels 0-1
- NspComp_complex: symbol csa12; levels 0-1
- znfcomp_complex: symbol csa27; levels 0-1
- EDN1-homo_complex_nucleus: symbol csa37; levels 0-1
- NEKs_complex: symbol csa34; levels 0-1
- gtfrnapoly_complex: symbol csa13; levels 0-1
- EDN1-homo_complex_ER: symbol csa44; levels 0-1; fixed
- EDN1-homo_complex_nucleus: symbol csa36; levels 0-1; UniProt P05305 EDN1
- eifcomp_complex: symbol csa25; levels 0-1
- EDN1-homo_complex_nucleus: symbol csa42; levels 0-1
- EDN1-homo_complex_nucleus: symbol csa43; levels 0-1
- EDN1-homo_complex_ER: symbol csa39; levels 0-1
- TAT-HIV_complex: symbol csa33; levels 0-1
- dcafcomp_complex: symbol csa26; levels 0-1
- SPARTcomp_complex: symbol csa46; levels 0-1
- MAT_complex: symbol csa47; levels 0-1
- NEC1_complex: symbol csa49; levels 0-1
- MIBcomp_complex: symbol csa50; levels 0-1
- Nsp9: symbol a7c94; levels 0-1; fixed; UniProt P0DTD1 rep
- MAT2B: symbol sa962; levels 0-1; fixed; UniProt Q9NZL9 MAT2B
- ZNF503: symbol sa964; levels 0-1; fixed; UniProt Q96F45 ZNF503
- SPART: symbol sa970; levels 0-1; fixed; UniProt Q8N0X7 SPART
- MIB1: symbol sa977; levels 0-1; fixed; UniProt Q86YT6 MIB1
- NEK9: symbol sa979; levels 0-1; fixed; UniProt Q8TD19 NEK9
- GTF2F2: symbol sa981; levels 0-1; fixed; UniProt P13984 GTF2F2
- DCAF7: symbol sa983; levels 0-1; fixed; UniProt P61962 DCAF7
- EIF4H: symbol sa985; levels 0-1; fixed; UniProt Q15056 EIF4H
- POLR2A: symbol sa1000; levels 0-1; fixed; UniProt P30876 POLR2B
- EDN1_rna: symbol sa1006; levels 0-1
- NUP62: symbol sa1042; levels 0-1; fixed; UniProt P37198 NUP62
- NUP54: symbol sa1043; levels 0-1; fixed; UniProt Q7Z3B4 NUP54
- NUP58: symbol sa1044; levels 0-1; fixed; UniProt Q9BVL2 NUP58
- POLR2B: symbol sa1055; levels 0-1; fixed
- POLR2E: symbol sa1056; levels 0-1; fixed
- POLR2G: symbol sa1057; levels 0-1; fixed
- GTF2B: symbol sa1058; levels 0-1; fixed
- TAT: symbol sa1063; levels 0-1; fixed
- NEK6: symbol sa1066; levels 0-1; fixed
- NEK7: symbol sa1067; levels 0-1; fixed
- AIFM1: symbol sa1071; levels 0-1; fixed
- BAG6: symbol sa1077; levels 0-1; fixed
- COPS6: symbol sa1086; levels 0-1; fixed
- COPS5: symbol sa1087; levels 0-1; fixed
- COPS7A: symbol sa1088; levels 0-1; fixed
- COPS4: symbol sa1089; levels 0-1; fixed
- COPS2: symbol sa1090; levels 0-1; fixed
- COPS8: symbol sa1091; levels 0-1; fixed
- UBQLN4: symbol sa1108; levels 0-1; fixed
- EDNRA: symbol sa1116; levels 0-1; fixed
- Nsp8: symbol sa997; levels 0-1; fixed; UniProt P0DTD1 rep
- MAT2A: symbol sa1122; levels 0-1; fixed
- MAT1A: symbol sa1123; levels 0-1; fixed
- DLL1: symbol sa1135; levels 0-1; fixed

Logical rules
- Nuclear Pore comp_complex: level 1 if a7c94 = 1 and csa10 = 1; otherwise 0
   inputs: Nsp9 (activates), Nuclear Pore_complex (activates)
   PMID 32353859
   10.1101/2020.03.22.002386 PMID:32353859
- mibcomp_complex: level 1 if sa977 = 1 and a7c94 = 1; otherwise 0
   inputs: MIB1 (activates), Nsp9 (activates)
   PMID 32353859
   10.1038/s41586-020-2286-9 PMID:32353859
- COPS_complex: level 1 if sa1090 = 1; otherwise 0
   inputs: COPS2 (activates)
   PMID:22190034, 12237292 [COPS4]PMID:16045761, 19295130, 26186194, 28514442, 27173435, 22939629, 22863883, 26344197 [COPS5]PMID:19615732, 18850735, 16045761, 21145461, 19295130, 28514442, 27173435, 16624822, 23408908, 22939629, 22863883, 26344197, 10903862, 26976604 [COPS6] PMID:10903862, 26344197, 22863883, 22939629, 27173435, 28514442, 26186194, 19295130, 21145461, 16045761, 19615732 [COPS7A] PMID:19295130, 26186194, 26496610, 28514442, 12628923, 27833851, 22939629, 22863883, 26344197, 10903862 [COPS8] PMID:16045761, 26186194, 28514442, 27173435, 27173435, 11967155, 22939629, 22863883, 263441
- mat2bcomp_complex: level 1 if sa962 = 1 and a7c94 = 1; otherwise 0
   inputs: MAT2B (activates), Nsp9 (activates)
   PMID 32353859
   10.1038/s41586-020-2286-9 PMID:32353859
- Nuclear Pore_complex: level 1 if sa1043 = 1; otherwise 0
   inputs: NUP54 (activates)
   PMID 32353859, PMID 12196509, PMID 9049309
   PMID:32353859 PMID:12196509 PMID:9049309
- nek9comp_complex: level 1 if a7c94 = 1 and sa979 = 1; otherwise 0
   inputs: Nsp9 (activates), NEK9 (activates)
   PMID 32353859
   10.1038/s41586-020-2286-9 PMID:32353859
- gtf2f2comp_complex: level 1 if sa981 = 1 and a7c94 = 1; otherwise 0
   inputs: GTF2F2 (activates), Nsp9 (activates)
   PMID 32353859
   10.1038/s41586-020-2286-9 PMID:32353859
- spartcomp_complex: level 1 if sa970 = 1 and a7c94 = 1; otherwise 0
   inputs: SPART (activates), Nsp9 (activates)
   PMID 32353859
   10.1038/s41586-020-2286-9 PMID:32353859
- EDN1-homo_complex_cytoplasm: level 1 if sa1116 = 1; otherwise 0
   inputs: EDNRA (activates)
   PMID:7509919
- dcafznf_complex: level 1 if sa964 = 1 and sa983 = 1; otherwise 0
   inputs: ZNF503 (activates), DCAF7 (activates)
   PMID 27705803
   PMID:27705803
- NspComp_complex: level 1 if a7c94 = 1 and sa997 = 1; otherwise 0
   inputs: Nsp9 (activates), Nsp8 (activates)
   PMID 14962394
   10.1016/j.str.2004.01.016 PMID:14962394
- znfcomp_complex: level 1 if a7c94 = 1 and sa964 = 1; otherwise 0
   inputs: Nsp9 (activates), ZNF503 (activates)
   PMID 32353859
   10.1038/s41586-020-2286-9 PMID:32353859
- EDN1-homo_complex_nucleus (csa37): level 1 if csa36 = 1 and sa1077 = 1; otherwise 0
   inputs: EDN1-homo_complex_nucleus (csa36) (activates), BAG6 (activates)
   PMID:16169070
- NEKs_complex: level 1 if sa979 = 1; otherwise 0
   inputs: NEK9 (activates)
   [NEK6] PMID:28514442, 26186194, 20873783, 17353931, 12840024, 12101123 [NEK7] PMID:12101123, 20562859, 12840024
- gtfrnapoly_complex: level 1 if sa981 = 1; otherwise 0
   inputs: GTF2F2 (activates)
   [GTF2B] PMID:26344197, 16878124, 8662660 [POLR2A] PMID:26344197, 17643375, 3860504 [POLR2B] PMID:26344197, 17643375 [POLR2E] PMID:26344197, 11278533 [POLR2G] PMID:26496610, 17643375
- EDN1-homo_complex_nucleus (csa36): level 1 if sa1006 = 1 or sa1006 = 1; otherwise 0
   inputs: EDN1_rna (activates)
   PMID 20837776
   PMID:15568807 PMID:20837776 10.1096/fj.10-161612 PMID:20837776
- eifcomp_complex: level 1 if a7c94 = 1 and sa985 = 1; otherwise 0
   inputs: Nsp9 (activates), EIF4H (activates)
   PMID 32353859
   10.1038/s41586-020-2286-9 PMID:32353859
- EDN1-homo_complex_nucleus (csa42): level 1 if sa1086 = 1 and csa36 = 1; otherwise 0
   inputs: COPS6 (activates), EDN1-homo_complex_nucleus (csa36) (activates)
   PMID:16169070
- EDN1-homo_complex_nucleus (csa43): level 1 if csa36 = 1 and sa1108 = 1; otherwise 0
   inputs: EDN1-homo_complex_nucleus (csa36) (activates), UBQLN4 (activates)
   PMID:16713569
- EDN1-homo_complex_ER (csa39): level 1 if csa36 = 1; otherwise 0
   inputs: EDN1-homo_complex_nucleus (csa36) (activates)
   PMID:16713569
- TAT-HIV_complex: level 1 if sa981 = 1 and sa1063 = 1; otherwise 0
   inputs: GTF2F2 (activates), TAT (activates)
   PMID:8934526
- dcafcomp_complex: level 1 if a7c94 = 1 and sa983 = 1; otherwise 0
   inputs: Nsp9 (activates), DCAF7 (activates)
   PMID 32353859
   10.1038/s41586-020-2286-9 PMID:32353859
- SPARTcomp_complex: level 1 if sa1071 = 1 and sa970 = 1; otherwise 0
   inputs: AIFM1 (activates), SPART (activates)
   PMID:19765186
- MAT_complex: level 1 if sa1123 = 1; otherwise 0
   inputs: MAT1A (activates)
   [MAT1A] PMID:28514442, 26186194 [MAT2A] PMID:28514442, 27548429, 26186194, 25416956, 22863883, 21516116, 12671891
- NEC1_complex: level 1 if sa962 = 1; otherwise 0
   inputs: MAT2B (activates)
   PMID:25544563
- MIBcomp_complex: level 1 if sa977 = 1 and sa1135 = 1; otherwise 0
   inputs: MIB1 (activates), DLL1 (activates)
- EDN1_rna: level 1 if sa983 = 1; otherwise 0
   inputs: DCAF7 (activates)
   PMID 27880803
   https://doi.org/10.1371/journal.pone.0166984 PMID:27880803